Relations of Homo sapiens ZNF322P1 in Comparative Toxicogenomics Database, through Pathway Commons
Gene-to-gene relations here were derived automatically, often by joining two papers through a shared chemical. They need not mean that one gene acts on the other.

ZNF322P1 is affected by Arsenic [PMID 25304211]; CGP 52608 [PMID 28238834]; Gold [PMID 25523186]; aflatoxin B1 [PMID 27153756]; all-trans-retinoic acid [PMID 23724009]; copper(II) sulfate [PMID 19549813]; valproic acid [PMID 27188386].
ZNF322P1 is in a complex with RORA.